DYNC1I1 (dynein, cytoplasmic 1, intermediate chain 1)
Signalling relations curated in SPIKE. Organism: Homo sapiens.

Interacts with: DYNLL2 (IP) [PMID 16189514]; STAU1 [PMID 15121898]; TP53 (IP) [PMID 16616141]; DCTN1 (IP) [PMID 16189514]; TUBB1 (IP) [PMID 16616141]; DYNLRB1 (IP) [PMID 16189514]; NDEL1 (IP) [PMID 19927128]; ZW10 (Y2H) [PMID 17145710]